EC 1.2.1.85: 2-hydroxymuconate-6-semialdehyde dehydrogenase

Class: Oxidoreductases (EC 1.-.-.-) > Acting on the aldehyde or oxo group of donors (EC 1.2.-.-) > With NAD(+) or NADP(+) as acceptor (EC 1.2.1.-)
Reaction catalysed:
- (2Z,4E)-2-hydroxy-6-oxohexa-2,4-dienoate + NAD(+) + H2O = (2Z,4E)-2-hydroxyhexa-2,4-dienedioate + NADH + 2 H(+)
Rhea reactions: (2Z,4E)-2-hydroxy-6-oxohexa-2,4-dienoate + NAD(+) + H2O = (2Z,4E)-2-hydroxyhexa-2,4-dienedioate + NADH + 2 H(+) (RHEA:34219)
Comments:
- This substrate for this enzyme is formed by meta ring cleavage of catechol (EC 1.13.11.2), and is an intermediate in the bacterial degradation of several aromatic compounds.
- Has lower activity with benzaldehyde.
- Activity with NAD(+) is more than 10-fold higher than with NADP(+). cf. EC 1.2.1.32.
Pathways recorded on its proteins:
- Aromatic compound metabolism; benzoate degradation via hydroxylation (2)

Swiss-Prot proteins (2 in 2 organisms):
- Pseudomonas putida (Arthrobacter siderocapsulatus): xylG (P23105)
- Pseudomonas sp. (strain CF600): dmpC (P19059)
